Citric Acid Cycle in Plasmodium cynomolgi strain B
Subsystem of iAM_Pc455, a genome-scale metabolic model of Plasmodium cynomolgi strain B. It holds 9 reactions and 15 genes.
The model file names no subsystems; reactions are grouped by the subsystem or pathway that their identifiers have in BiGG, VMH, KEGG or MetaCyc, so a group may be only a fragment of its pathway.

1. Citrate synthase, EC 2.3.3.16, 2.3.3.1, 2.3.3.3
   Acetyl-CoA + H2O + Oxaloacetate <-> Citrate + CoA + H+  (mitochondria)
   Genes: PCYB_061680 or PCYB_114730

2. Fumarase  mitochondrial, EC 4.2.1.2
   Fumarate + H2O <-> L-Malate  (mitochondria)
   Genes: PCYB_073490

3. Isocitrate dehydrogenase  NADP, EC 1.1.1.42
   Isocitrate + NADP+ <-> 2-Oxoglutarate + CO2 + NADPH  (mitochondria)
   Genes: PCYB_121800

4. 2-oxoglutarate dehydrogenase, EC 1.2.1.52, 2.3.1.61, 1.8.1.4, 1.2.4.2
   2-Oxoglutarate + CoA + NAD+ -> CO2 + NADH + Succinyl-CoA  (mitochondria)
   Genes: (PCYB_052050 or PCYB_142210) and PCYB_142990 and (PCYB_052600 or PCYB_145780)

5. Succinyl-CoA ligase (GDP-forming), EC 6.2.1.4
   CoA + GTP + Succinate <-> GDP + Phosphate + Succinyl-CoA  (mitochondria)
   Genes: (PCYB_132130 or PCYB_132710) and PCYB_091540

6. Succinate  CoA ligase  ADP forming, EC 6.2.1.5
   ATP + CoA + Succinate <-> ADP + Phosphate + Succinyl-CoA  (mitochondria)
   Genes: (PCYB_132130 or PCYB_132710) and PCYB_091540

7. Malate dehydrogenase, EC 1.1.1.37, 1.1.1.299
   L-Malate + NAD+ <-> H+ + NADH + Oxaloacetate  (cytosol)
   Genes: PCYB_113900 or PCYB_123790

8. Aconitase (half-reaction A, Citrate hydro-lyase), EC 4.2.1.3
   Citrate <-> Cis-Aconitate + H2O  (cytosol)
   Genes: PCYB_122150

9. Aconitase (half-reaction B, Isocitrate hydro-lyase), EC 4.2.1.3
   Cis-Aconitate + H2O <-> Isocitrate  (cytosol)
   Genes: PCYB_122150